EC 2.7.10.2: non-specific protein-tyrosine kinase (BRENDA) (part 17 of 31)

Source tissue (continued):
- bone marrow; Mus musculus, Homo sapiens [Kaneko 1995, Gurniak 1996, Anastasiadou 2003, Gevrey 2005, Zarbock 2007, Lee 2008c, Yoo 2009]
- bone marrow (pluripotent cells of healthy and leukemic mice); Mus musculus [Law 2003]
- brain; Mus musculus, Homo sapiens, Gallus gallus, Xenopus laevis, Rattus norvegicus [Martinez 1987, Klages 1994, Chow 1994, Kaneko 1995, Sakano 1994, Strebhardt 1987, Hens 1995, Andre 1993, He 1993, Stephens 1992, Chong 2005, Arnaud 2003, Liu 2006, Beacham 2007, Pereira 2007, Tsuda 2008, Kim 2013]
- brain (Frk, Src, Fyn, Yes); Homo sapiens [Roskoski 2004]
- brain (corticohippocampal region); Mus musculus [Pereira 2007]
- brain (faintly expressed); Gallus gallus [Ohashi 1994]
- brain (high activity); Rattus norvegicus [Burgaya 1996]
- brain (hippocamus); Mus musculus [Burgaya 1997]
- brain (in adults primarily expressed in neurons, including those of the hippocampus and cortex. Embryos have markedly decreased expression levels. Batk may be upregulated at birth throughout the brain except in the cerebellum); Rattus norvegicus [Kuo 1994]
- brain (in human postmortem Parkinson's disease brain, isoform c-Abl is active, substrate parkin is tyrosine-phosphorylated, and parkin substrates aminoacyl-tRNA synthetase-interacting multifunctional protein type 2, AIMP2, and fuse-binding protein 1, FBP1, accumulate in the substantia nigra and striatum); Homo sapiens [Ko 2010]
- brain (several splice isoforms of FAK are preferentially expressed in rat brain); Mus musculus [Burgaya 1997]
- brain cortex; Mus musculus [Pereira 2007]
- breast (Frk, Brk, Src, Fyn, Yes); Homo sapiens [Roskoski 2004]
- breast (epithelium, Syk occurs in MDA-MB-468 cells, but not in BT-549 cells); Homo sapiens [Ruschel 2004]
- breast cancer cell; Homo sapiens, Mus musculus [Cance 1994, Fluck 1995, Lai 1995, Ruschel 2004, Mahabeleshwar 2003a, Mahabeleshwar 2003b, Sirvent 2007, Aubele 2008]
- breast cancer cell (PYK2); Homo sapiens [Angelucci 2007]
- breast cancer cell (breast cancer); Homo sapiens [Cance 1993]
- breast cancer cell (breast carcinomas); Homo sapiens [Kamalati 1996]
- breast cancer cell (breast tumours); Homo sapiens [Mitchell 1994]
- breast cancer cell line; Homo sapiens [Cance 1994, Cance 1993, Lai 1995]
- breast cancer cell line (upregulated expression of syk is observed in aggressive, metastasizing mammary gland tumours but not in well differentiated, non-metastasizing tumors); Mus musculus [Fluck 1995]
- bronchial epithelial cell line (16HBE14o-cell); Homo sapiens [Jeulin 2008]
- BT-549 cell; Homo sapiens [Sirvent 2007]
- buccal epithelial cell; Homo sapiens [Yoo 2009]
- carcinoma cell; Homo sapiens, Mus musculus [Cance 1993, Fluck 1995]
- carcinoma cell (hematopoietic and epithelial cancer cells); Homo sapiens [Lai 1995]
- carcinoma cell (p54rak is overexpressed in subsets of primary human epithelial tumors); Homo sapiens [Cance 1994]
- cardiomyocyte; Rattus norvegicus [Ge 2015]
- cell culture; Mus musculus, Homo sapiens [Hu 1995, Hollosy 2004]
- cell culture (BALB/c 3T3 cells); Mus musculus [Hanks 1992]
- cell culture (HeLa cells); Homo sapiens [Andre 1993, McGowan 1993]
- cell culture (K-562 leukemia cells); Homo sapiens [Partanen 1990]
- cell culture (RBL-2H3 cells); Rattus norvegicus [Rowley 1995]
- cell culture (T cells and some myeloid cell lines); Homo sapiens [Haire 1994]
- cell culture (astrocytes); Rattus norvegicus [Burgaya 1996]
- cell culture (basophilic leukemia cell line KU812); Homo sapiens [Yagi 1994]
- cell culture (cell line K562); Homo sapiens [Shtivelman 1986]
- cell culture (cell lines of breast and colon origin); Homo sapiens [Cance 1994]
- cell culture (cells derived from multiple hematopoietic lineages); Homo sapiens [Law 1994]
- cell culture (enzyme from NIH 3T3 cells is expressed in COS-7 cells); Mus musculus [Koenig 1994]
- cell culture (enzyme is expressed constitutively at a low level in normal T-cells and at an elevated level in the LSTRA and Thy19 Moloney murine leukemia virus-induced thymoma cell lines); Mus musculus [Voronova 1987, Voronova 1986]
- cell culture (expressed at low levels in human umbilical vein endothelial cells, human aortic smooth muscle cells, A549, and DLD-1 human colon adenocarcinoma cells); Homo sapiens [Verbsky 1996]
- cell culture (expressed in all stages of the B lineage and in myeloid cells); Mus musculus [Tsukada 1993]
- cell culture (expressed in myeloid and B-lymphoid lineage cells); Mus musculus [Yi 1991]
- cell culture (expression of matk mRNA is predominantly found in cells of megakaryocytic lineage); Homo sapiens [Bennett 1994]
- cell culture (hemopoietic cell line FDC-P1); Mus musculus [Wilks 1989b, Silvennoinen 1993]
- cell culture (hepatoma cell line Hep3B); Homo sapiens [Lee 1994a]
- cell culture (highly expressed in many hematopoietic cell lines); Homo sapiens [Sato 1994]
- cell culture (lymphoid cells); Homo sapiens [Andre 1993]
- cell culture (lymphoma cell line); Mus musculus [Garvin 1988]
- cell culture (megakaryoblastic cell line UT-7); Homo sapiens [Sakano 1994]
- cell culture (melanoma or fibroblast cell lines); Mus musculus [Kawachi 1997]
- cell culture (natural-killer-like cell line); Homo sapiens [Kawamura 1994]
- cell culture (neuroblastoma cells); Homo sapiens [Andre 1993]
- cell culture (neurons); Rattus norvegicus [Burgaya 1996]
- cell culture (ovarian cancer cells); Homo sapiens [Masiakos 1999]
- cell culture (predominantly expressed within the T cell lineage); Mus musculus [Haire 1995]
- cell culture (primary ascites cells); Homo sapiens [Masiakos 1999]
- cell culture (src-related gene is expressed in normal macrophages and in cell lines representing both the myeloid and lymphoid B-cell lineages); Mus musculus [Holtzman 1987]
- cell culture (various myeloid cell lines); Homo sapiens [Sakano 1994]
- cell culture (widely expressed in hematopoietic and non-hematopoietic cell lines); Homo sapiens [Firmbach-Kraft 1990]
- cell culture pituitary tumor cell line GH3; Rattus norvegicus [Takumi 1995]
- central nervous system; Drosophila melanogaster [Fujimoto 1999]
- central nervous system (expression of the enzyme remains high in the proliferating cells of the central nervous system well after cells in the rest of the embryo have ceased dividing); Drosophila melanogaster [Campbell 1995]
- cerebellum; Gallus gallus [Sudol 1993]
- colon (Brk, Frk, Src, Fyn, Yes); Homo sapiens [Roskoski 2004]
- colorectal cancer cell; Homo sapiens [de Heer 2008]
- dendritic cell; Homo sapiens [Yamaoka 2009, Kuka 2010]
- egg; Xenopus laevis, Danio rerio [Mueller 1995, Tsai 2005]
- egg (fertilized); Xenopus laevis [Hens 1995]
- embryo; Xenopus laevis, Homo sapiens, Danio rerio, Mus musculus [Zhang 1995, Cao 1996, Tsai 2005, Arnaud 2003, Meyn 2005, Lemeer 2007]
- embryo (cleavage stage embryos); Xenopus laevis [Hens 1995]
- embryo (embryonic fibroblasts); Gallus gallus [Strebhardt 1987]
- embryo (embryonic limb); Mus musculus [Merkel 1999]
- embryo (expressed throughout embryogenesis); Drosophila melanogaster [Sprenger 1993]
- embryo (expression at low level); Gallus gallus [Schmidt 1988]
- embryo (fibroblasts); Homo sapiens [Sukegawa 1987]
- embryo (hindbrain); Mus musculus [Gilardi-Hebenstreit 1992]
- embryo (muscle-epidermis attachment site); Drosophila melanogaster [Fujimoto 1999]
- embryo (sik mRNA is first detected at day 15.5 of gestation in the embryo, where it is expressed in the newly forming granular layer of the skin); Mus musculus [Vasioukhin 1995]
- embryo localized to focal adhesion; Gallus gallus [Schaller 1993]
- embryonic stem cell; Mus musculus, Homo sapiens [Meyn 2005, Francis 2015, Zhang 2014]
- endothelial cell; Mus musculus, Homo sapiens [McGarrigle 2006, Shimizu 2008, Anand 2008]
- endothelial cell (aortic, PYK2, von Willebrand factor-positive cells); Mus musculus [Matsui 2007]
- endothelium (PYK2); Mus musculus, Homo sapiens [Angelucci 2007]
- endothelium (preferentially expressed in epithelial and endothelial cells); Homo sapiens [Qiu 1998]
- epidermis; Mus musculus [Lawler 1994]
- epithelial cell; Homo sapiens, Mus musculus, Rattus norvegicus [Mahabeleshwar 2003b, Okutani 2006, Angelucci 2007]
- epithelium; Homo sapiens, Hydra vulgaris [Cance 1994, Chan 1994b, Ruschel 2004]
- epithelium (epithelial cancer cells); Homo sapiens [Lai 1995]
- epithelium (expressed only in epithelial tissues, including the skin and lining of the alimentary canal); Mus musculus [Vasioukhin 1995]
- epithelium (preferentially expressed in epithelial and endothelial cells); Homo sapiens [Qiu 1998]
- erythrocyte; Homo sapiens [Merciris 2003]
- erythrocyte (peripheral, in bone marrow and spleen, Fps/Fes tyrosine kinase expression in early erythroid progenitors/blasts and in mature red cells); Mus musculus [Sangrar 2004]
- ES-D3 cell (ES cell D3 line, embryonic stem cell, expression of 7 different Src family kinases, 3 are involved in differentiation to embryoid bodies); Mus musculus [Meyn 2005]
- eye (retinal ganglion cell layer and the inner part of the inner nuclear layer. During retinal development, JAK1 protein is first detected in retinal ganglion cells and in their axons as early as embryonic day 14. Expression of JAK1 protein in amacrine cells and horizontal cells occurrs only postnatally); Mus musculus [Yang 1993]
- fetal membrane; Rattus norvegicus [Alvarez 2008]
- fibroblast; Homo sapiens, Mus musculus [Sukegawa 1987, Chong 2005, Xu 2007, Sirvent 2007]
- fibroblast (PYK2); Homo sapiens [Angelucci 2007]
- fibroblast (endothelial); Mus musculus [McGarrigle 2006]
- fibroblast-like synoviocyte (FLS); Homo sapiens [Semaan 2008]
- germ cell; Mus musculus [Toshima 1998]
- germ cell (testicular, TESK1 mRNA in the testis is detectable only after the 18th day of postnatal development of mice and is mainly expressed in the round spermatids); Rattus norvegicus [Toshima 1995]
- germ cell (testicular, specifically expressed in); Homo sapiens, Rattus norvegicus [Toshima 1995]
- gizzard (faintly expressed); Gallus gallus [Ohashi 1994]
- glioma cell; Homo sapiens [Kim 2010]
- gonad; Rattus norvegicus [Baarends 1994]
- gonad (expression in granules cells and seminiferous tubules of pubertal gonads); Rattus norvegicus [Teixeira 1996]
- granulocyte; Homo sapiens, Mus musculus, Rattus norvegicus [Ziegler 1987, Okutani 2006]
- H9c2 cell; Rattus norvegicus [Ge 2015]
- HCT-116 cell; Homo sapiens [Hu 2007]
- heart; Homo sapiens, Oryctolagus cuniculus, Rattus norvegicus [Saltzman 1998, Ren 2005, Gao 2004]

References:
[Saltzman 1998] Saltzman, A.; Stone, M.; Franks, C.; Searfoss, G.; Munro, R.; Jaye, M.; Ivashchenko, Y. Cloning and characterization of human Jak-2 kinase: high mRNA expression in immune cells and muscle tissue (1998), Biochem. Biophys. Res. Commun., 246, 627-633.
[Shtivelman 1986] Shtivelman, E.; Lifshitz, B.; Gale, R.P.; Roe, B.A.; Canaani, E. Alternative splicing of RNAs transcribed from the human abl gene and from the bcr-abl fused gene (1986), Cell, 47, 277-284.
[Martinez 1987] Martinez, R.; Mathey-Prevot, B.; Bernards, A.; Baltimore, D. Neuronal pp60c-src contains a six-amino acid insertion relative to its non-neuronal counterpart (1987), Science, 237, 411-415.
[Garvin 1988] Garvin, A.M.; Pawar, S.; Marth, J.D.; Perlmutter, R.M. Structure of the murine lck gene and its rearrangement in a murine lymphoma cell line (1988), Mol. Cell. Biol., 8, 3058-3064.
[Voronova 1987] Voronova, A.F.; Adler, H.T.; Sefton, B.M. Two lck transcripts containing different 5' untranslated regions are present in T cells (1987), Mol. Cell. Biol., 7, 4407-4413.
[Voronova 1986] Voronova, A.F.; Sefton, B.M. Expression of a new tyrosine protein kinase is stimulated by retrovirus promoter insertion (1986), Nature, 319, 682-685.
[Sukegawa 1987] Sukegawa, J.; Semba, K.; Yamanashi, Y.; Nishizawa, M.; Miyajima, N.; Yamamoto, T.; Toyoshima, K. Characterization of cDNA clones for the human c-yes gene (1987), Mol. Cell. Biol., 7, 41-47.
[Holtzman 1987] Holtzman, D.A.; Cook, W.D.; Dunn, A.R. Isolation and sequence of a cDNA corresponding to a src-related gene expressed in murine hemopoietic cells (1987), Proc. Natl. Acad. Sci. USA, 84, 8325-8329.
[Ziegler 1987] Ziegler, S.F.; Marth, J.D.; Lewis, D.B.; Perlmutter, R.M. Novel protein-tyrosine kinase gene (hck) preferentially expressed in cells of hematopoietic origin (1987), Mol. Cell. Biol., 7, 2276-2285.
[Sprenger 1993] Sprenger, F.; Trosclair, M.M.; Morrison, D.K. Biochemical analysis of torso and D-raf during Drosophila embryogenesis: implications for terminal signal transduction (1993), Mol. Cell. Biol., 13, 1163-1172.
[Partanen 1990] Partanen, J.; Makela, T.P.; Alitalo, R.; Lehvaslaiho, H.; Alitalo, K. Putative tyrosine kinases expressed in K-562 human leukemia cells (1990), Proc. Natl. Acad. Sci. USA, 87, 8913-8917.
[Merkel 1999] Merkel, A.L.; Atmosukarto, II; Stevens, K.; Rathjen, P.D.; Booker, G.W. Splice variants of the mouse Tec gene are differentially expressed in vivo (1999), Cytogenet. Cell Genet., 84, 132-139.
[Yi 1991] Yi, T.L.; Bolen, J.B.; Ihle, J.N. Hematopoietic cells express two forms of lyn kinase differing by 21 amino acids in the amino terminus (1991), Mol. Cell. Biol., 11, 2391-2398.
[Firmbach-Kraft 1990] Firmbach-Kraft, I.; Byers, M.; Shows, T.; Dalla-Favera, R.; Krolewski, J.J. Tyk2, prototype of a novel class of non-receptor tyrosine kinase genes (1990), Oncogene, 5, 1329-1336.
[Tsukada 1993] Tsukada, S.; Saffran, D.C.; Rawlings, D.J.; Parolini, O.; Allen, R.C.; Klisak, I.; Sparkes, R.S.; Kubagawa, H.; Mohandas, T.; Quan, S.; et al. Deficient expression of a B cell cytoplasmic tyrosine kinase in human X-linked agammaglobulinemia (1993), Cell, 72, 279-290.
[Gilardi-Hebenstreit 1992] Gilardi-Hebenstreit, P.; Nieto, M.A.; Frain, M.; Mattei, M.G.; Chestier, A.; Wilkinson, D.G.; Charnay, P. An Eph-related receptor protein tyrosine kinase gene segmentally expressed in the developing mouse hindbrain (1992), Oncogene, 7, 2499-2506.
[Klages 1994] Klages, S.; Adam, D.; Class, K.; Fargnoli, J.; Bolen, J.B.; Penhallow, R.C. Ctk: a protein-tyrosine kinase related to Csk that defines an enzyme family (1994), Proc. Natl. Acad. Sci. USA, 91, 2597-2601.
[Chow 1994] Chow, L.M.; Jarvis, C.; Hu, Q.; Nye, S.H.; Gervais, F.G.; Veillette, A.; Matis, L.A. Ntk: a Csk-related protein-tyrosine kinase expressed in brain and T lymphocytes (1994), Proc. Natl. Acad. Sci. USA, 91, 4975-4979.
[Kaneko 1995] Kaneko, Y.; Nonoguchi, K.; Fukuyama, H.; Takano, S.; Higashitsuji, H.; Nishiyama, H.; Takenawa, J.; Nakayama, H.; Fujita, J. Presence of alternative 5' untranslated sequences and identification of cells expressing ctk transcripts in the brain and testis (1995), Oncogene, 10, 945-952.
[Kuo 1994] Kuo, S.S.; Moran, P.; Gripp, J.; Armanini, M.; Phillips, H.S.; Goddard, A.; Caras, I.W. Identification and characterization of Batk, a predominantly brain-specific non-receptor protein tyrosine kinase related to Csk (1994), J. Neurosci. Res., 38, 705-715.
[Bennett 1994] Bennett, B.D.; Cowley, S.; Jiang, S.; London, R.; Deng, B.; Grabarek, J.; Groopman, J.E.; Goeddel, D.V.; Avraham, H. Identification and characterization of a novel tyrosine kinase from megakaryocytes (1994), J. Biol. Chem., 269, 1068-1074.
[Sakano 1994] Sakano, S.; Iwama, A.; Inazawa, J.; Ariyama, T.; Ohno, M.; Suda, T. Molecular cloning of a novel non-receptor tyrosine kinase, HYL (hematopoietic consensus tyrosine-lacking kinase) (1994), Oncogene, 9, 1155-1161.
[Sato 1994] Sato, K.; Mano, H.; Ariyama, T.; Inazawa, J.; Yazaki, Y.; Hirai, H. Molecular cloning and analysis of the human Tec protein-tyrosine kinase (1994), Leukemia, 8, 1663-1672.
[Haire 1994] Haire, R.N.; Ohta, Y.; Lewis, J.E.; Fu, S.M.; Kroisel, P.; Litman, G.W. TXK, a novel human tyrosine kinase expressed in T cells shares sequence identity with Tec family kinases and maps to 4p12 (1994), Hum. Mol. Genet., 3, 897-901.
[Haire 1995] Haire, R.N.; Litman, G.W. The murine form of TXK, a novel TEC kinase expressed in thymus maps to chromosome 5 (1995), Mamm. Genome, 6, 476-480.
[Hu 1995] Hu, Q.; Davidson, D.; Schwartzberg, P.L.; Macchiarini, F.; Lenardo, M.J.; Bluestone, J.A.; Matis, L.A. Identification of Rlk, a novel protein tyrosine kinase with predominant expression in the T cell lineage (1995), J. Biol. Chem., 270, 1928-1934.
[Strebhardt 1987] Strebhardt, K.; Mullins, J.I.; Bruck, C.; Rubsamen-Waigmann, H. Additional member of the protein-tyrosine kinase family: the src- and lck-related protooncogene c-tkl (1987), Proc. Natl. Acad. Sci. USA, 84, 8778-8782.
[Cance 1994] Cance, W.G.; Craven, R.J.; Bergman, M.; Xu, L.; Alitalo, K.; Liu, E.T. Rak, a novel nuclear tyrosine kinase expressed in epithelial cells (1994), Cell Growth Differ., 5, 1347-1355.
[Cance 1993] Cance, W.G.; Craven, R.J.; Weiner, T.M.; Liu, E.T. Novel protein kinases expressed in human breast cancer (1993), Int. J. Cancer, 54, 571-577.
[Lee 1994a] Lee, J.; Wang, Z.; Luoh, S.M.; Wood, W.I.; Scadden, D.T. Cloning of FRK, a novel human intracellular SRC-like tyrosine kinase-encoding gene (1994), Gene, 138, 247-251.
[Law 1994] Law, C.L.; Sidorenko, S.P.; Chandran, K.A.; Draves, K.E.; Chan, A.C.; Weiss, A.; Edelhoff, S.; Disteche, C.M.; Clark, E.A. Molecular cloning of human Syk. A B cell protein-tyrosine kinase associated with the surface immunoglobulin M-B cell receptor complex (1994), J. Biol. Chem., 269, 12310-12319.
[Yagi 1994] Yagi, S.; Suzuki, K.; Hasegawa, A.; Okumura, K.; Ra, C. Cloning of the cDNA for the deleted syk kinase homologous to ZAP-70 from human basophilic leukemia cell line (KU812) (1994), Biochem. Biophys. Res. Commun., 200, 28-34.
[Fluck 1995] Fluck, M.; Zurcher, G.; Andres, A.C.; Ziemiecki, A. Molecular characterization of the murine syk protein tyrosine kinase cDNA, transcripts and protein (1995), Biochem. Biophys. Res. Commun., 213, 273-281.
[Qiu 1998] Qiu, Y.; Robinson, D.; Pretlow, T.G.; Kung, H.J. Etk/Bmx, a tyrosine kinase with a pleckstrin-homology domain, is an effector of phosphatidylinositol 3'-kinase and is involved in interleukin 6-induced neuroendocrine differentiation of prostate cancer cells (1998), Proc. Natl. Acad. Sci. USA, 95, 3644-3649.
[Wilks 1989b] Wilks, A.F. Two putative protein-tyrosine kinases identified by application of the polymerase chain reaction (1989), Proc. Natl. Acad. Sci. USA, 86, 1603-1607.
[Yang 1993] Yang, X.; Chung, D.; Cepko, C.L. Molecular cloning of the murine JAK1 protein tyrosine kinase and its expression in the mouse central nervous system (1993), J. Neurosci., 13, 3006-3017.
[Kawamura 1994] Kawamura, M.; McVicar, D.W.; Johnston, J.A.; Blake, T.B.; Chen, Y.Q.; Lal, B.K.; Lloyd, A.R.; Kelvin, D.J.; Staples, J.E.; Ortaldo, J.R.; et al. Molecular cloning of L-JAK, a Janus family protein-tyrosine kinase expressed in natural killer cells and activated leukocytes (1994), Proc. Natl. Acad. Sci. USA, 91, 6374-6378.
[Lai 1995] Lai, K.S.; Jin, Y.; Graham, D.K.; Witthuhn, B.A.; Ihle, J.N.; Liu, E.T. A kinase-deficient splice variant of the human JAK3 is expressed in hematopoietic and epithelial cancer cells (1995), J. Biol. Chem., 270, 25028-25036.
[Verbsky 1996] Verbsky, J.W.; Bach, E.A.; Fang, Y.F.; Yang, L.; Randolph, D.A.; Fields, L.E. Expression of Janus kinase 3 in human endothelial and other non-lymphoid and non-myeloid cells (1996), J. Biol. Chem., 271, 13976-13980.
[Chan 1994b] Chan, T.A.; Chu, C.A.; Rauen, K.A.; Kroiher, M.; Tatarewicz, S.M.; Steele, R.E. Identification of a gene encoding a novel protein-tyrosine kinase containing SH2 domains and ankyrin-like repeats (1994), Oncogene, 9, 1253-1259.
[Sudol 1993] Sudol, M.; Greulich, H.; Newman, L.; Sarkar, A.; Sukegawa, J.; Yamamoto, T. A novel Yes-related kinase, Yrk, is expressed at elevated levels in neural and hematopoietic tissues (1993), Oncogene, 8, 823-831.
[Kamalati 1996] Kamalati, T.; Jolin, H.E.; Mitchell, P.J.; Barker, K.T.; Jackson, L.E.; Dean, C.J.; Page, M.J.; Gusterson, B.A.; Crompton, M.R. Brk, a breast tumor-derived non-receptor protein-tyrosine kinase, sensitizes mammary epithelial cells to epidermal growth factor (1996), J. Biol. Chem., 271, 30956-30963.
[Mitchell 1994] Mitchell, P.J.; Barker, K.T.; Martindale, J.E.; Kamalati, T.; Lowe, P.N.; Page, M.J.; Gusterson, B.A.; Crompton, M.R. Cloning and characterisation of cDNAs encoding a novel non-receptor tyrosine kinase, brk, expressed in human breast tumours (1994), Oncogene, 9, 2383-2390.
[Silvennoinen 1993] Silvennoinen, O.; Witthuhn, B.A.; Quelle, F.W.; Cleveland, J.L.; Yi, T.; Ihle, J.N. Structure of the murine Jak2 protein-tyrosine kinase and its role in interleukin 3 signal transduction (1993), Proc. Natl. Acad. Sci. USA, 90, 8429-8433.
[Gurniak 1996] Gurniak, C.B.; Berg, L.J. Murine JAK3 is preferentially expressed in hematopoietic tissues and lymphocyte precursor cells (1996), Blood, 87, 3151-3160.
[Kawachi 1997] Kawachi, Y.; Nakauchi, H.; Otsuka, F. Isolation of a cDNA encoding a tyrosine kinase expressed in murine skin (1997), Exp. Dermatol., 6, 140-146.
[Vasioukhin 1995] Vasioukhin, V.; Serfas, M.S.; Siyanova, E.Y.; Polonskaia, M.; Costigan, V.J.; Liu, B.; Thomason, A.; Tyner, A.L. A novel intracellular epithelial cell tyrosine kinase is expressed in the skin and gastrointestinal tract (1995), Oncogene, 10, 349-357.
[Rowley 1995] Rowley, R.B.; Bolen, J.B.; Fargnoli, J. Molecular cloning of rodent p72Syk. Evidence of alternative mRNA splicing (1995), J. Biol. Chem., 270, 12659-12664.
[Fujimoto 1999] Fujimoto, J.; Sawamoto, K.; Okabe, M.; Takagi, Y.; Tezuka, T.; Yoshikawa, S.; Ryo, H.; Okano, H.; Yamamoto, T. Cloning and characterization of Dfak56, a homolog of focal adhesion kinase, in Drosophila melanogaster (1999), J. Biol. Chem., 274, 29196-29201.
[Burgaya 1997] Burgaya, F.; Toutant, M.; Studler, J.M.; Costa, A.; Le Bert, M.; Gelman, M.; Girault, J.A. Alternatively spliced focal adhesion kinase in rat brain with increased autophosphorylation activity (1997), J. Biol. Chem., 272, 28720-28725.
[Burgaya 1996] Burgaya, F.; Girault, J.A. Cloning of focal adhesion kinase, pp125FAK, from rat brain reveals multiple transcripts with different patterns of expression (1996), Brain Res. Mol. Brain Res., 37, 63-73.
[Zhang 1995] Zhang, X.; Wright, C.V.; Hanks, S.K. Cloning of a Xenopus laevis cDNA encoding focal adhesion kinase (FAK) and expression during early development (1995), Gene, 160, 219-222.
[Hens 1995] Hens, M.D.; DeSimone, D.W. Molecular analysis and developmental expression of the focal adhesion kinase pp125FAK in Xenopus laevis (1995), Dev. Biol., 170, 274-288.
[Schaller 1993] Schaller, M.D.; Borgman, C.A.; Parson, J.T. Autonomous expression of a noncatalytic domain of the focal adhesion-associated protein tyrosine kinase pp125FAK (1993), Mol. Cell. Biol., 13, 785-791.
[Andre 1993] Andre, E.; Becker-Andre, M. Expression of an N-terminally truncated form of human focal adhesion kinase in brain (1993), Biochem. Biophys. Res. Commun., 190, 140-147.
[Hanks 1992] Hanks, S.K.; Calab, M.B.; Harper, M.C.; Patel, S.K. Focal adhesion protein-tyrosine kinase phosphorylated in response to cell attachment to fibronectin (1992), Proc. Natl. Acad. Sci. USA, 89, 8487-8491.
[Masiakos 1999] Masiakos, P.T.; MacLaughlin, D.T.; Maheswaran, S.; Teixeira, J.; Fuller, A.F., Jr.; Shah, P.C.; Kehas, D.J.; Kenneally, M.K.; Dombkowski, D.M.; Ha, T.U.; Preffer, F.I.; Donahoe, P.K. Human ovarian cancer, cell lines, and primary ascites cells express the human Mullerian inhibiting substance (MIS) type II receptor, bind, and are responsive to MIS (1999), Clin. Cancer Res., 5, 3488-3499.
[Teixeira 1996] Teixeira, J.; He, W.W.; Shah, P.C.; Morikawa, N.; Lee, M.M.; Catlin, E.A.; Hudson, P.L.; Wing, J.; Maclaughlin, D.T.; Donahoe, P.K. Developmental expression of a candidate mullerian inhibiting substance type II receptor (1996), Endocrinology, 137, 160-165.
[Takumi 1995] Takumi, T.; Moustakas, A.; Lin, H.Y.; Lodish, H.F. Molecular characterization of a type I serine-threonine kinase receptor for TGF-beta and activin in the rat pituitary tumor cell line GH3 (1995), Exp. Cell Res., 216, 208-214.
[Lawler 1994] Lawler, S.; Candia, A.F.; Ebner, R.; Shum, L.; Lopez, A.R.; Moses, H.L.; Wright, C.V.; Derynck, R. The murine type II TGF-beta receptor has a coincident embryonic expression and binding preference for TGF-beta 1 (1994), Development, 120, 165-175.
[Koenig 1994] Koenig, B.B.; Cook, J.S.; Wolsing, D.H.; Ting, J.; Tiesman, J.P.; Correa, P.E.; Olson, C.A.; Pecquet, A.L.; Ventura, F.; Grant, R.A.; et, a. Characterization and cloning of a receptor for BMP-2 and BMP-4 from NIH 3T3 cells (1994), Mol. Cell. Biol., 14, 5961-5974.
[Baarends 1994] Baarends, W.M.; van Helmond, M.J.; Post, M.; van der Schoot, P.J.; Hoogerbrugge, J.W.; de Winter, J.P.; Uilenbroek, J.T.; Karels, B.; Wilming, L.G.; Meijers, J.H.; et al. A novel member of the transmembrane serine/threonine kinase receptor family is specifically expressed in the gonads and in mesenchymal cells adjacent to the mullerian duct (1994), Development, 120, 189-197.
[He 1993] He, W.W.; Gustafson, M.L.; Hirobe, S.; Donahoe, P.K. Developmental expression of four novel serine/threonine kinase receptors homologous to the activin/transforming growth factor-beta type II receptor family (1993), Dev. Dyn., 196, 133-142.
[Schmidt 1988] Schmidt, M.; Oskarsson, M.K.; Dunn, J.K.; Blair, D.G.; Hughes, S.; Propst, F.; Vande Woude, G.F. Chicken homolog of the mos proto-oncogene (1988), Mol. Cell. Biol., 8, 923-929.
[Toshima 1998] Toshima, J.; Nakagawara, K.; Mori, M.; Noda, T.; Mizuno, K. Structural organization and chromosomal localization of the mouse tesk1 (testis-specific protein kinase 1) gene (1998), Gene, 206, 237-245.
[Cao 1996] Cao, Z.; Henzel, W.J.; Gao, X. IRAK: a kinase associated with the interleukin-1 receptor (1996), Science, 271, 1128-1131.
[Ohashi 1994] Ohashi, K.; Toshima, J.; Tajinda, K.; Nakamura, T.; Mizuno, K. Molecular cloning of a chicken lung cDNA encoding a novel protein kinase with N-terminal two LIM/double zinc finger motifs (1994), J. Biochem., 116, 636-642.
[Toshima 1995] Toshima, J.; Ohashi, K.; Okano, I.; Nunoue, K.; Kishioka, M.; Kuma, K.; Miyata, T.; Hirai, M.; Baba, T.; Mizuno, K. Identification and characterization of a novel protein kinase, TESK1, specifically expressed in testicular germ cells (1995), J. Biol. Chem., 270, 31331-31337.
[Stephens 1992] Stephens, R.M.; Sithanandam, G.; Copeland, T.D.; Kaplan, D.R.; Rapp, U.R.; Morrison, D.K. 95-Kilodalton B-Raf serine/threonine kinase: identification of the protein and its major autophosphorylation site (1992), Mol. Cell. Biol., 12, 3733-3742.
[Mueller 1995] Mueller, P.R.; Coleman, T.R.; Dunphy, W.G. Cell cycle regulation of a Xenopus Wee1-like kinase (1995), Mol. Biol. Cell, 6, 119-134.
[Campbell 1995] Campbell, S.D.; Sprenger, F.; Edgar, B.A.; O'Farrell, P.H. Drosophila Wee1 kinase rescues fission yeast from mitotic catastrophe and phosphorylates Drosophila Cdc2 in vitro (1995), Mol. Biol. Cell, 6, 1333-1347.
[McGowan 1993] McGowan, C.H.; Russell, P. Human Wee1 kinase inhibits cell division by phosphorylating p34cdc2 exclusively on Tyr15 (1993), EMBO J., 12, 75-85.
[Ren 2005] Ren, Z.; Baumgarten, C.M. Antagonistic regulation of swelling-activated Cl- current in rabbit ventricle by Src and EGFR protein tyrosine kinases (2005), Am. J. Physiol., 288, H2628-2636.
[Roskoski 2004] Roskoski, R.Jr. Src protein-tyrosine kinase structure and regulation (2004), Biochem. Biophys. Res. Commun., 324, 1155-1164.
[Chong 2005] Chong, Y.P.; Ia, K.K.; Mulhern, T.D.; Cheng, H.C. Endogenous and synthetic inhibitors of the Src-family protein tyrosine kinases (2005), Biochim. Biophys. Acta, 1754, 210-220.
[Ruschel 2004] Ruschel, A.; Ullrich, A. Protein tyrosine kinase Syk modulates EGFR signalling in human mammary epithelial cells (2004), Cell. Signal., 16, 1249-1261.
[Gao 2004] Gao, Z.; Lau, C.P.; Wong, T.M.; Li, G.R. Protein tyrosine kinase-dependent modulation of voltage-dependent potassium channels by genistein in rat cardiac ventricular myocytes (2004), Cell. Signal., 16, 333-341.
[Hollosy 2004] Hollosy, F.; Keri, G. Plant-derived protein tyrosine kinase inhibitors as anticancer agents (2004), Curr. Med. Chem. Anticancer Agents, 4, 173-197.
[Anastasiadou 2003] Anastasiadou, E.; Schwaller, J. Role of constitutively activated protein tyrosine kinases in malignant myeloproliferative disorders: an update (2003), Curr. Opin. Hematol., 10, 40-48.
[Tsai 2005] Tsai, W.B.; Zhang, X.; Sharma, D.; Wu, W.; Kinsey, W.H. Role of Yes kinase during early zebrafish development (2005), Dev. Biol., 277, 129-141.
[Sangrar 2004] Sangrar, W.; Gao, Y.; Bates, B.; Zirngibl, R.; Greer, P.A. Activated Fps/Fes tyrosine kinase regulates erythroid differentiation and survival (2004), Exp. Hematol., 32, 935-945.
[Law 2003] Law, S.; Maiti, D.; Palit, A.; Chaudhuri, S. Role of biomodulators and involvement of protein tyrosine kinase on stem cell migration in normal and leukaemic mice (2003), Immunol. Lett., 86, 287-290.
[Mahabeleshwar 2003a] Mahabeleshwar, G.H.; Kundu, G.C. Tyrosine kinase p56lck regulates cell motility and nuclear factor kappaB-mediated secretion of urokinase type plasminogen activator through tyrosine phosphorylation of IkappaBalpha following hypoxia/reoxygenation (2003), J. Biol. Chem., 278, 52598-52612.
[Mahabeleshwar 2003b] Mahabeleshwar, G.H.; Kundu, G.C. Syk, a protein-tyrosine kinase, suppresses the cell motility and nuclear factor kappa B-mediated secretion of urokinase type plasminogen activator by inhibiting the phosphatidylinositol 3'-kinase activity in breast cancer cells (2003), J. Biol. Chem., 278, 6209-6221.
[Gevrey 2005] Gevrey, J.C.; Isaac, B.M.; Cox, D. Syk is required for monocyte/macrophage chemotaxis to CX3CL1 (Fractalkine) (2005), J. Immunol., 175, 3737-3745.
[Arnaud 2003] Arnaud, L.; Ballif, B.A.; Cooper, J.A. Regulation of protein tyrosine kinase signaling by substrate degradation during brain development (2003), Mol. Cell. Biol., 23, 9293-9302.
[Meyn 2005] Meyn, M.A., 3rd; Schreiner, S.J.; Dumitrescu, T.P.; Nau, G.J.; Smithgall, T.E. Src family kinase activity is required for murine embryonic stem cell growth and differentiation (2005), Mol. Pharmacol., 68, 1320-1330.
[Merciris 2003] Merciris, P.; Claussen, W.J.; Joiner, C.H.; Giraud, F. Regulation of K-Cl cotransport by Syk and Src protein tyrosine kinases in deoxygenated sickle cells (2003), Pflugers Arch., 446, 232-238.
[Okutani 2006] Okutani, D.; Lodyga, M.; Han, B.; Liu, M. Src protein tyrosine kinase family and acute inflammatory responses (2006), Am. J. Physiol. Lung Cell Mol. Physiol., 291, L129-L141.
[Hu 2007] Hu, X.; Dang, Y.; Tenney, K.; Crews, P.; Tsai, C.W.; Sixt, K.M.; Cole, P.A.; Liu, J.O. Regulation of c-Src nonreceptor tyrosine kinase activity by bengamide A through inhibition of methionine aminopeptidases (2007), Chem. Biol., 14, 764-774.
[Matsui 2007] Matsui, A.; Okigaki, M.; Amano, K.; Adachi, Y.; Jin, D.; Takai, S.; Yamashita, T.; Kawashima, S.; Kurihara, T.; Miyazaki, M.; Tateishi, K.; Matsunaga, S.; Katsume, A.; Honshou, S.; Takahashi, T.; Matoba, S.; Kusaba, T.; Tatsumi, T.; Matsubara, H. Central role of calcium-dependent tyrosine kinase PYK2 in endothelial nitric oxide synthase-mediated angiogenic response and vascular function (2007), Circulation, 116, 1041-1051.
[Angelucci 2007] Angelucci, A.; Bologna, M. Targeting vascular cell migration as a strategy for blocking angiogenesis: the central role of focal adhesion protein tyrosine kinase family (2007), Curr. Pharm. Des., 13, 2129-2145.
[Xu 2007] Xu, D.; Kishi, H.; Kawamichi, H.; Kajiya, K.; Takada, Y.; Kobayashi, S. Involvement of Fyn tyrosine kinase in actin stress fiber formation in fibroblasts (2007), FEBS Lett., 581, 5227-5233.
[Zarbock 2007] Zarbock, A.; Lowell, C.A.; Ley, K. Spleen tyrosine kinase Syk is necessary for E-selectin-induced alpha(L)beta(2) integrin-mediated rolling on intercellular adhesion molecule-1 (2007), Immunity, 26, 773-783.
[McGarrigle 2006] McGarrigle, D.; Shan, D.; Yang, S.; Huang, X.Y. Role of tyrosine kinase Csk in G protein-coupled receptor- and receptor tyrosine kinase-induced fibroblast cell migration (2006), J. Biol. Chem., 281, 10583-10588.
[Liu 2006] Liu, H.; Nakazawa, T.; Tezuka, T.; Yamamoto, T. Physical and functional interaction of Fyn tyrosine kinase with a brain-enriched Rho GTPase-activating protein TCGAP (2006), J. Biol. Chem., 281, 23611-23619.
[Beacham 2007] Beacham, D.; Ahn, M.; Catterall, W.A.; Scheuer, T. Sites and molecular mechanisms of modulation of Na(V)1.2 channels by Fyn tyrosine kinase (2007), J. Neurosci., 27, 11543-11551.
[Pereira 2007] Pereira, D.B.; Chao, M.V. The tyrosine kinase Fyn determines the localization of TrkB receptors in lipid rafts (2007), J. Neurosci., 27, 4859-4869.
[Sirvent 2007] Sirvent, A.; Boureux, A.; Simon, V.; Leroy, C.; Roche, S. The tyrosine kinase Abl is required for Src-transforming activity in mouse fibroblasts and human breast cancer cells (2007), Oncogene, 26, 7313-7323.
[Lemeer 2007] Lemeer, S.; Jopling, C.; Naji, F.; Ruijtenbeek, R.; Slijper, M.; Heck, A.J.; den Hertog, J. Protein-tyrosine kinase activity profiling in knock down zebrafish embryos (2007), PLoS ONE, 7, 581.
[Jeulin 2008] Jeulin, C.; Seltzer, V.; Bailbe, D.; Andreau, K.; Marano, F. EGF mediates calcium-activated chloride channel activation in the human bronchial epithelial cell line 16HBE14o-: involvement of tyrosine kinase p60c-src (2008), Am. J. Physiol. Lung Cell Mol. Physiol., 295, L489-L496.
[Aubele 2008] Aubele, M.; Walch, A.K.; Ludyga, N.; Braselmann, H.; Atkinson, M.J.; Luber, B.; Auer, G.; Tapio, S.; Cooke, T.; Bartlett, J.M. Prognostic value of protein tyrosine kinase 6 (PTK6) for long-term survival of breast cancer patients (2008), Br. J. Cancer, 99, 1089-1095.
[Tsuda 2008] Tsuda, M.; Tozaki-Saitoh, H.; Masuda, T.; Toyomitsu, E.; Tezuka, T.; Yamamoto, T.; Inoue, K. Lyn tyrosine kinase is required for P2X(4) receptor upregulation and neuropathic pain after peripheral nerve injury (2008), Glia, 56, 50-58.
[Lee 2008c] Lee, S.H.; Kim, T.; Jeong, D.; Kim, N.; Choi, Y. The tec family tyrosine kinase Btk Regulates RANKL-induced osteoclast maturation (2008), J. Biol. Chem., 283, 11526-11534.
[Shimizu 2008] Shimizu, A.; Mammoto, A.; Italiano, J.E.; Pravda, E.; Dudley, A.C.; Ingber, D.E.; Klagsbrun, M. ABL2/ARG tyrosine kinase mediates SEMA3F-induced RhoA inactivation and cytoskeleton collapse in human glioma cells (2008), J. Biol. Chem., 283, 27230-27238.
[Alvarez 2008] Alvarez, S.E.; Seguin, L.R.; Villarreal, R.S.; Nahmias, C.; Ciuffo, G.M. Involvement of c-Src tyrosine kinase in SHP-1 phosphatase activation by Ang II AT2 receptors in rat fetal tissues (2008), J. Cell. Biochem., 105, 703-711.
[Semaan 2008] Semaan, N.; Alsaleh, G.; Gottenberg, J.E.; Wachsmann, D.; Sibilia, J. Etk/BMX, a Btk family tyrosine kinase, and Mal contribute to the cross-talk between MyD88 and FAK pathways (2008), J. Immunol., 180, 3485-3491.
[Anand 2008] Anand, A.R.; Cucchiarini, M.; Terwilliger, E.F.; Ganju, R.K. The tyrosine kinase Pyk2 mediates lipopolysaccharide-induced IL-8 expression in human endothelial cells (2008), J. Immunol., 180, 5636-5644.
[Yoo 2009] Yoo, J.H.; Park, T.S.; Maeng, H.Y.; Sun, Y.K.; Kim, Y.A.; Kie, J.H.; Cho, E.H.; Song, J.; Lee, K.A.; Suh, B.; Choi, J.R. JAK2 V617F/C618R mutation in a patient with polycythemia vera: a case study and review of the literature (2009), Cancer Genet. Cytogenet., 189, 43-47.
[de Heer 2008] de Heer, P.; Koudijs, M.M.; van de Velde, C.J.; Aalbers, R.I.; Tollenaar, R.A.; Putter, H.; Morreau, J.; van de Water, B.; Kuppen, P.J. Combined expression of the non-receptor protein tyrosine kinases FAK and Src in primary colorectal cancer is associated with tumor recurrence and metastasis formation (2008), Eur. J. Surg. Oncol., 34, 1253-1261.
[Yamaoka 2009] Yamaoka, K.; Tanaka, Y. Jak inhibitor: possibility and mechanism as a new disease modifying anti-rheumatic drug (2009), Nihon Rinsho Meneki Gakkai Kaishi, 32, 85-91.
[Kim 2010] Kim, R.K.; Yoon, C.H.; Hyun, K.H.; Lee, H.; An, S.; Park, M.J.; Kim, M.J.; Lee, S.J. Role of lymphocyte-specific protein tyrosine kinase (LCK) in the expansion of glioma-initiating cells by fractionated radiation (2010), Biochem. Biophys. Res. Commun., 402, 631-636.
[Kim 2013] Kim, E.J.; Monje, F.J.; Li, L.; Hoeger, H.; Pollak, D.D.; Lubec, G. Alzheimer's disease risk factor lymphocyte-specific protein tyrosine kinase regulates long-term synaptic strengthening, spatial learning and memory (2013), Cell. Mol. Life Sci., 70, 743-759.
[Kuka 2010] Kuka, M.; Baronio, R.; Valentini, S.; Monaci, E.; Muzzi, A.; Aprea, S.; De Gregorio, E.; DOro, U. Src kinases are required for a balanced production of IL-12/IL-23 in human dendritic cells activated by Toll-like receptor agonists (2010), PLoS ONE, 5, e11491.
[Ko 2010] Ko, H.S.; Lee, Y.; Shin, J.H.; Karuppagounder, S.S.; Gadad, B.S.; Koleske, A.J.; Pletnikova, O.; Troncoso, J.C.; Dawson, V.L.; Dawson, T.M. Phosphorylation by the c-Abl protein tyrosine kinase inhibits parkin's ubiquitination and protective function (2010), Proc. Natl. Acad. Sci. USA, 107, 16691-16696.
[Ge 2015] Ge, H.; Zhao, M.; Lee, S.; Xu, Z. Mitochondrial Src tyrosine kinase plays a role in the cardioprotective effect of ischemic preconditioning by modulating complex I activity and mitochondrial ROS generation (2015), Free Radic. Res., 49, 1210-1217.
[Francis 2015] Francis, K.R.; Wei, L.; Yu, S.P. Src tyrosine kinases regulate neuronal differentiation of mouse embryonic stem cells via modulation of voltage-gated sodium channel activity (2015), Neurochem. Res., 40, 674-687.
[Zhang 2014] Zhang, X.; Simerly, C.; Hartnett, C.; Schatten, G.; Smithgall, T.E. Src-family tyrosine kinase activities are essential for differentiation of human embryonic stem cells (2014), Stem Cell Res., 13, 379-389.